Pathway figure: Superposition of 'omics' data on maps
Paper: SPIKE – a database, visualization and analysis tool of cellular signaling pathways. Ran Elkon, et al. BMC Bioinformatics. 2008;9:110-110. PMC2263022, Figure 6
Candidate Homo sapiens genes, from OCR of the figure and alias matching: ATM, TRAF4, BAX, XPC, PCNA, APC, CENPF, CENPA, TTK, CENPE

Caption: Superposition of 'omics' data on maps. By allowing the user to superimpose functional genomic or proteomic data on pathway maps, SPIKE facilitates improved interpretation of such datasets. The color of the bar above each gene's node indicates its response. Upregulated genes are shades of red: the darker the red the greater the fold of induction. Similarly, downregulated genes are in shades of green. Genes whose expression was not changed are yellow, and genes for which data are not available (e.g., genes not present on the microarray) are grey. In this example, superimposing gene expression data measured in human lymphocyte cells exposed to ionizing radiation on the signaling map shows the activation of the p53 network (top-left part of the network) and the down-regulation of genes that function in the cell cycle G2-M phase transition (bottom-right part of the network). Superimposing the data on this map clearly shows that a large fraction of the p53 network was activated in the analyzed condition. SPIKE also allows superimposition of clustering data: any partition of the genes into groups (e.g., according to GO annotation, cellular compartment, clustering, or user-specific definitions) can be viewed on the pathway map. The color scheme can be adjusted by the user.
